Pathway: pyridoxal 5'-phosphate salvage
Organism: Mycobacterium sp. (strain KMS)

Class: Cofactor metabolism

Sub-pathway: pyridoxal 5'-phosphate from pyridoxamine 5'-phosphate
Step 1 of 1: Pyridoxine/pyridoxamine 5'-phosphate oxidase, gene pdxH (Mkms_4545), UniProt A1ULM8, EC 1.4.3.5
  pyridoxamine 5'-phosphate + O2 + H2O = pyridoxal 5'-phosphate + H2O2 + NH4(+) [RHEA:15817]
  pyridoxine 5'-phosphate + O2 = pyridoxal 5'-phosphate + H2O2 [RHEA:15149]
  Cofactors: FMN
  Evidence for the pathway: by sequence model

Sub-pathway: pyridoxal 5'-phosphate from pyridoxine 5'-phosphate
Step 1 of 1: Pyridoxine/pyridoxamine 5'-phosphate oxidase, gene pdxH (Mkms_4545), UniProt A1ULM8, EC 1.4.3.5
  pyridoxamine 5'-phosphate + O2 + H2O = pyridoxal 5'-phosphate + H2O2 + NH4(+) [RHEA:15817]
  pyridoxine 5'-phosphate + O2 = pyridoxal 5'-phosphate + H2O2 [RHEA:15149]
  Cofactors: FMN
  Function: Catalyzes the oxidation of either pyridoxine 5'-phosphate (PNP) or pyridoxamine 5'-phosphate (PMP) into pyridoxal 5'-phosphate (PLP).
  Evidence for the pathway: by sequence model
